mef2d (ZFIN:ZDB-GENE-990415-164)
GO-CAM causal activity model. Organism: Danio rerio.

Annotated activities:
- mef2d acts causally upstream of or within positive regulation of transcription by RNA polymerase II [PMID 8951797]
- mef2d acts causally upstream of or within skeletal muscle myosin thick filament assembly [PMID 17537787]
- mef2d acts causally upstream of or within heart formation [PMID 22750409]
- mef2d has transcription cis-regulatory region binding [PMID 8951797]